Pathway figure: Impairment of Multiple Mitochondrial Energy Metabolism Pathways in the Heart of Chagas Disease Cardiomyopathy Patients
Paper: Impairment of Multiple Mitochondrial Energy Metabolism Pathways in the Heart of Chagas Disease Cardiomyopathy Patients. Priscila Camillo Teixeira, et al. Front Immunol. 2021;12:755782. PMC8633876, F3
Possible Mus musculus genes, matched automatically to the figure's text: H20, Thim, Acadm, Acadvl

Caption: Cartoon depicting fatty acid β-oxidation enzymes differentially expressed in CCC, DCM and IC myocardium. Arrows indicate up-regulated (red) or down-regulated (green) expression as compared to control myocardial samples in the proteomic analysis. *Indicates the right place for in the metabolic pathway for Acyl coA dehydrogenases ACADVL and ACADM.
